MNXR164060: E2 NEDD8-conjugating enzyme

Reaction: an [E1 NEDD8-activating enzyme]-L-cysteine (MNXM1089788) + an [E2 NEDD8-conjugating enzyme]-S-[NEDD8-protein]-yl-L-cysteine (MNXM1089822) = an [E2 NEDD8-conjugating enzyme]-L-cysteine (MNXM1089790) + an [E1 NEDD8-activating enzyme]-S-[NEDD8 protein]-yl-L-cysteine (MNXM1089821)
Mass and charge balanced.
Compounds:
- an [E1 NEDD8-activating enzyme]-L-cysteine (MNXM1089788; metacycM:NEDD8-Activating-Enzyme-E1-L-cys), C3H5NOS*2, charge 0, SMILES [*]N[C@@H](CS)C([*])=O
- an [E2 NEDD8-conjugating enzyme]-S-[NEDD8-protein]-yl-L-cysteine (MNXM1089822; metacycM:S-NEDD8-yl-NEDD8-E2-L-cysteine), C5H7N2O2S*3, charge 0, SMILES [*]NCC(=O)SC[C@H](N[*])C([*])=O
- an [E2 NEDD8-conjugating enzyme]-L-cysteine (MNXM1089790; metacycM:NEDD8-conjugating-proteins-E2-L-cys), C3H5NOS*2, charge 0, SMILES [*]N[C@@H](CS)C([*])=O
- an [E1 NEDD8-activating enzyme]-S-[NEDD8 protein]-yl-L-cysteine (MNXM1089821; metacycM:S-NEDD8-yl-NEDD8-E1-L-cysteine), C5H7N2O2S*3, charge 0, SMILES [*]NCC(=O)SC[C@H](N[*])C([*])=O
EC numbers: 2.3.2.34 (E2 NEDD8-conjugating enzyme)

The same reaction in each source database:
- MetaCyc RXN-18741: an [E1 NEDD8-activating enzyme]-S-[NEDD8 protein]-yl-L-cysteine + an [E2 NEDD8-conjugating enzyme]-L-cysteine => an [E1 NEDD8-activating enzyme]-L-cysteine + an [E2 NEDD8-conjugating enzyme]-S-[NEDD8-protein]-yl-L-cysteine
